Complex: Ubiquitin E3 ligase (Cul3, Keap1, Nrf2)
Organism: Mus musculus
Source: CORUM 5.0

Subunits:
- Cul3
- Keap1
- Nfe2l2